Organism: Homo sapiens

Regulation collected from pathway and interaction resources:
CAMK4 (Calcium/calmodulin-dependent protein kinase type IV) activates [this gene product] [PhosphoSite, SIGNOR, iPTMnet; PMID 32492405]
Phosphorylation at Ser25 by CAMK4 [PhosphoSite, SIGNOR; PMID 32492405]
Phosphorylation at Thr27 by CAMK4 [PhosphoSite, SIGNOR; PMID 32492405]
Phosphorylation at Ser194 by CAMK4 [PhosphoSite, SIGNOR; PMID 32492405]

Intercellular roles and location: intracellular

Target: NOVA2
Identifier: Q9UNW9
Protein name: RNA-binding protein Nova-2